IL15+IL15RA+IL2RB+IL2RG
Organism: Homo sapiens

Ligands in cell-cell communication lists:
IL15 (Interleukin-15): listed by CellPhoneDB (via LIANA), OmniPath ligrecextra